Gene cluster studied by experiment.
Organism: Lactobacillus rhamnosus
Genome: NC_013199.1, 2717307-2734087
Loci: LC705_RS12690-LC705_RS12765 (LC705_02681-LC705_02696)
Evidence: rapid plate method growth assay, adhesion assay
PMID: 30006634

Genes in order:

LC705_RS12690, 1-939 (-): hypothetical protein
LC705_RS12695, 1059-2984 (-): CAZyme, PL12_1
LC705_RS12700, 2923-3270 (-): preprotein translocase subunit YajC
LC705_RS12705, 3270-3737 (-): PTS fructose transporter subunit IIA
LC705_RS12710, 3823-4638 (-): transporter, TC 4.A.6.1.14
LC705_RS12715, 4628-5440 (-): transporter, TC 4.A.6.1.14
LC705_RS12720, 5469-5969 (-): transporter, TC 4.A.6.1.14
LC705_RS12725, 5982-7160 (-): CAZyme, GH88
LC705_RS12730, 7157-7987 (-): hypothetical protein
LC705_RS12735, 8211-8978 (+): transcription factor, TrmB,DBD-SUPERFAMILY + 0040266
LC705_RS12740 (kduI), 9210-10055 (+): 5-dehydro-4-deoxy-D-glucuronate isomerase
LC705_RS12745 (kduD), 10089-10913 (+): 2-dehydro-3-deoxy-D-gluconate 5-dehydrogenase KduD
LC705_RS12750 (eda), 11033-11686 (+): bifunctional 4-hydroxy-2-oxoglutarate aldolase/2-dehydro-3-deoxy-phosphogluconate aldolase
LC705_RS12755, 11691-12710 (+): signal transduction protein, PfkB
LC705_RS12760 (rpiA), 12827-13516 (-): ribose-5-phosphate isomerase RpiA
LC705_RS12765, 13722-16781 (-): CAZyme, PL8

Name of this entry: glycosaminoglycan degradation locus of Lactobacillus rhamnosus (PUL0020).